MetaCyc pathway: L-gulonate degradation

1 reaction in ModelSEED biochemistry, ordered through shared intermediates.

1. rxn46223 | unnamed reaction | NAD + Gulonate <=> NADH + H+ + FRUCTURONATE | EC 1.1.1.380; dG'0 6.4 +/- 0.3 kcal/mol (eQuilibrator)

Classes: Sugar Acid Degradation; Sugar Derivative Degradation; Carboxylate Degradation; Secondary Metabolite Degradation; Degradation/Utilization/Assimilation